Pathway figure: Osteoarthritis: pathogenic signaling pathways and therapeutic targets
Paper: Osteoarthritis: pathogenic signaling pathways and therapeutic targets. Qing Yao, et al. Signal Transduct Target Ther. 2023;8:56. PMC9898571, F7
Candidate Homo sapiens genes, from OCR of the figure and alias matching: TGFBR2, TGFBR1, SMAD2, SMAD3, SMAD4, SMAD5, SMAD1, MMP13, RUNX2

Caption: Schematic representation of TGFβ/BMP signaling pathway in OA chondrocytes. TGF-β/BMP family ligands bind to type I and type II receptors on the cell surface. TGF-βs bind TGFβRI and TGFβRII, and BMPs bind BMPRI and BMPRII. TGFβRIII is a coreceptor that facilitates interaction with TβRI and TβRII. TGF-βs induce the phosphorylation of Smad2/3, and BMPs mediate Smad1/5/8 phosphorylation. By forming complexes with Smad4, phosphorylated Smad2/3 and Smad1/5/8 translocate into the nucleus to regulate target gene expression
